Organism: Mus musculus
Source: miRTarBase
Content: experimentally tested microRNA to target interactions; genes are those of the organism named

Weak evidence from HITS-CLIP, PMID 19536157 (1):
Trim44

Weak evidence from HITS-CLIP, PMID 21258322 (181):
9330159F19Rik, Abi2, Acer1, Afap1, Ajuba, Akap5, Akap8, Aqp7, Arvcf, Azi2, Bbs1, Bcs1l, Bloc1s3, Bpnt1, Bysl, Cbfa2t2, Ccdc127, Ccdc62, Cdnf, Cep97, Cercam, Commd8, Cracr2b, Cst6, Cyb5d2,
D17H6S53E, Dars2, Ddhd2, Decr2, Disp3, Dnase2a, Dusp3, Ebna1bp2, Ecm2, Efr3b, Eid1, Emc1, Eno2, Ercc6, Exosc4, Fbxo43, Gaa, Gata5, Gcnt3, Gdf3, Gdpgp1, Git2, Gk5, Gla, Gmeb1,
Gng2, Gnl3l, Gpcpd1, Gtpbp3, Hnrnpab, Hnrnpc, Htr5a, Iba57, Ifnar1, Ifngr2, Ift56, Ing5, Inpp5e, Iqcg, Isg20l2, Kcnk6, Klhl41, Knop1, Lats1, Lix1, Lpp, Lrrc58, Lrrn4cl, Luc7l2, Man2a2,
Mcc, Mga, Mrgprb1, Mroh1, Mrpl11, Mrpl17, Mrpl40, Mzt1, N4bp2l2, Ncan, Nkiras1, Nmrk2, Nop9, Nrcam, Ntf5, Nucleolin, Nup214, Osbpl8, P2ry4, Paxip1, Pclaf, Pctp, Pdxk, Pex13, Pfas,
Pigv, Pin1, Plekhh1, Plin3, Pmaip1, Pnpla3, Pofut1, Polr3gl, Ppih, Prdx1, Ptpn2, Pycr1, Rac2, Rad1, Ranbp3l, Rbak, Rbm34, Rfxank, Rinl, Rmi2, Rragd, Rrp1b, Rrp36, Sap18, Sc5d,
Sco1, Senp5, Sfxn2, Sgms2, Siral2, Six4, Slc15a1, Slc25a51, Slc27a1, Slc2a4, Slc35e1, Slc35e2, Slc39a1, Slc6a20b, Smad9, Smco1, Soat1, Srxn1, Ston2, Strbp, Stx17, Tapbp, Tbc1d24, Tceanc, Tex9,
Tfcp2, Thap2, Tigd3, Tmem263, Tmx4, Tnfaip6, Tor1aip2, Tox4, Trim27, Trim36, Trmt10a, Ttc5, Tubb5, Tube1, Ubac1, Ube2n, Ulk1, Vamp3, Xpo1, Xrcc2, Zbtb8a, Zdhhc3, Zfp113, Zfp317, Zfp345,
Zfp385c, Zfp444, Zfp459, Zfp558, Zfp874b, Zmat3

Weak evidence from HITS-CLIP, PMID 23142080 (2):
- Plxna2 (plexin A2)
- Zfp354a (zinc finger protein 354A)

Weak evidence from HITS-CLIP, PMID 23597149 (10):
Airim, Arpc4, Atad2, Dynll1, Elovl1, Nucks1, Pde4c, Sema4b, Supt7l, Zfp830

Weak evidence from HITS-CLIP, PMID 25083871 (30):
Lekr1, Nosip, Ostf1, Dhx37, Kl, Steap4, Slc8b1, D630023F18Rik, Fadd, Zbtb6, Usp45, Dtna, Trappc13, Xkrx, Irgm2, Cts8, Nhsl2, Smtnl2, Arhgap19, Foxl1, Mrpl35, Zfp780b, Tstd2, Ccl9, Timmdc1,
Stam, Ctsa, Dock3, Cwc25, Sema3e

microRNA: mmu-miR-665-3p
